Pathway figure: Diagram to show the processes across gametogenesis (A
Paper: Protein O-GlcNAcylation in reproductive biology and the impact of metabolic disease. Atalie L Scrivener, et al. Hum Reprod Update. 2025;31(5). PMC12405617, F2

Caption: Diagram to show the processes across gametogenesis (A. sperm and B. oocytes), embryo development, and implantation (C) that O-GlcNAc and/or enzymes within the hexosamine biosynthetic pathway (HBP) have been implicated in regulating (purple text). Also shown is the effect of hyperglycaemia (exposed to cell lines) or diabetes (observed clinically or induced in model organisms) across gametogenesis (sperm and oocytes), embryo development, and implantation (green text). The model that the study was conducted in is provided using the key on the left
